# pkaC regulon

Organism: Dictyostelium discoideum
Source: Gene Ontology annotations (dictyBase)

Targets (1):
- DDB_G0287317 (Q54KJ1), hypothetical protein: target of regulation of DNA-templated transcription, direct assay, PMID 29704004

Regulator gene: DDB_G0283907, PKA family protein kinase
